Reaction: Glycine + Deoxycholoyl-CoA <-> Coenzyme A + Glycodeoxycholate (SABIO-RK)

Rattus norvegicus: bile acid-CoA:amino acid N-acyltransferase (EC 2.3.1.65).
  - Glycine + Deoxycholoyl-CoA => Glycodeoxycholate + Coenzyme A; rate law Michaelis-Menten; pH 7.2, 30 °C; Vmax 0.0001223 mol s^-1 g^-1, Km(Deoxycholoyl-CoA) 1.5e-05 M, concentration(Glycine) 0.1 M, concentration(Deoxycholoyl-CoA) 1e-05 to 0.0001 M
  - Deoxycholoyl-CoA + Glycine => Glycodeoxycholate + Coenzyme A; rate law Michaelis-Menten; pH 7.2, 30 °C; Vmax 0.000107 mol s^-1 g^-1, Km(Glycine) 0.031 M, concentration(Deoxycholoyl-CoA) 5e-05 M, concentration(Glycine) 0 to 0.1 M